Reaction: angiotensin I (MNXM10710) + H2O (WATER) = L-histidine (MNXM1107769) + angiotensin II (MNXM3036)
Not balanced or not checked.

The same reaction in each source database:
- SABIO-RK: H2O + Angiotensin I = L-Histidine + Angiotensin II

Names: chymase
EC numbers: 3.4.21.39 (chymase)
Source identifiers: SABIO-RK 11921
MetaNetX MNXR130916
